Photorespiration

Organism: Oryza sativa
Source: Plant Reactome R-OSA-1119312; GO: photorespiration (GO:0009853)

Parent pathway: Metabolism and regulation

Photorespiration involves three types of organelles: chloroplasts, peroxisomes and mitochondria. The main features of this pathway include: (i) the conversion of two-carbon molecule, 2-phosphoglycolate, into glycine; (ii) the decarboxylation of glycine to generate serine, and (iii) the conversion of serine into 3-phosphoglycerate. The first step of the pathway is oxygenation of RuBP (D-ribulose-1,5- bisphosphate) leads to the production of one molecule of 3-PG (3-Glycerol phosphate) and one of 2-phosphoglycolate catalyzed by Rubisco (ribulose bisphosphate carboxylase/oxygenase). Rubisco is a bifunctional enzyme that catalyzes both the carboxylation and oxygenation (Suzuki and Makino, 2012). The next step of the pathway involves the dephosphorylation of 2-phosphoglycolate to form Glycolate, which is exported to the cytoplasm where it is oxidized in the peroxisomes to Glyoxlate. Glyoxylate is then converted into Glycine by two different enzymes: serine:glyoxylate aminotransferase (SGAT) and glutamate:glyoxylate aminotransferase (GGAT) (Zhang et al., 2015). Glycine is in fact converted into serine in the mitochondrion by Glycine decarboxylase (GDC). GDC has four different subunits (P, H, T and L), which catalyze the transfer of a methylene group from glycine to Tetrahydro folate (THF) with the concomitant release of NH3, CO2 and NADH. The methylene group is then transferred to another glycine molecule to form serine by a serine hydroxylmetyltransferase (SHMT). Back in the peroxisome, serine is used to convert glyoxylate into Hydroxypyruvate via SGAT. The last step in peroxisome is reduction of hydroxypyruvate into Glycerate by an NADH-dependent Hydroxypyruvate reductase (HPR). Glycerate is then redirected to the chloroplast where it is phosphorylated to 3-PG and reenters the Calvin cycle. Photorespiration is enhanced by high temperature and the outcome of photorespiration is loss of CO2 and energy in photosynthetic cells. Photorespiration is necessary under conditions of high light intensity and low CO2 concentration (i.e. when stomata is closed under water stress) to dissipate excess ATP and reducing power from the photosynthesis light reactions, thus, to prevent damage to the photosynthetic apparatus. Sørhagen et al., 2013 proposed a crosstalk pathway between photorespiration and pathogen defence through meta-expression analysis of photorespiratory genes during pathogen attack.
PMID: 26900141, 22811433, 25641188, 25528301, 16950862, 22761858, 20194922, 19264754, 23421602, 27540387, 23638363, 19183297, 24102419, 23349140, 24401104, 23506300

Steps (the source gives no order; links and order are inferred where one step's product is used by another):

1. D-ribulose-1,5-bisphosphate+O2 -> 2-phosphoglycolate+3-phosphoglycerate
Inputs: D-ribulose-1,5-bisphosphate + O2
Outputs: 2-phosphoglycolate + 3PG
Takes place in: chloroplast
Catalysed by: RuBisCO, ribulose-bisphosphate carboxylase activity (EC 4.1.1.39)
Where:
  D-ribulose-1,5-bisphosphate = D-ribose 1,5-bisphosphate
  2-phosphoglycolate = 2-phosphoglycolic acid
  3PG = 3-phosphonato-D-glycerate(3-)
  RuBisCO = complex of rbcS, rbcL
  rbcS = any of rbcS, rbcS (Os02g0152400), rbcS (RBCS1)
  rbcL = any of rbcL (Os12g0207600), rbcL (Os10g0356000)
Next: step 2

2. 2-phosphoglycolate+H2O -> glycolate+phosphate
Inputs: 2-phosphoglycolate + H2O
Outputs: glycolate + phosphate
Takes place in: chloroplast
Catalysed by: Phosphoglycolate phosphatase (Os09g0261300), phosphoglycolate phosphatase activity (EC 3.1.3.18)
Where:
  glycolate = glycolic acid
Next: step 3

3. transportation of glycolate from chloroplast to peroxisome
Inputs: glycolate [chloroplast]
Outputs: glycolate [peroxisomal matrix]
Next: step 4

4. glycolate+O2 -> glyoxylate+H2O2
Inputs: glycolate
Outputs: glyoxylate
Takes place in: peroxisomal matrix
Catalysed by: GLO, (S)-2-hydroxy-acid oxidase activity (EC 1.1.3.15)
Where:
  GLO = any of Glycolate oxidase (GLO5), Glycolate oxidase (GLO2), Glycolate oxidase (GLO4), Glycolate oxidase (GLO3), Glycolate oxidase (GLO1)
Next: step 5, step 10

5. glyoxylate+glutamate -> glycine+alpha-ketoglutarate
Inputs: L-Glu + glyoxylate
Outputs: Gly + 2OG
Takes place in: peroxisomal matrix
Catalysed by: GGAT (Os07g0108300), glycine:2-oxoglutarate transaminase activity (EC 2.6.1.4)
Where:
  L-Glu = L-glutamic acid
  Gly = glycine
  2OG = 2-oxoglutarate(2-)
Next: step 6

6. transportation of glycine from peroxisome to mitochondria
Inputs: Gly [peroxisomal matrix]
Outputs: Gly [mitochondrial matrix]
Next: step 7, step 8

7. glycine+5,10-CH2-THF -> serine+THF
Inputs: Gly + 5,10-methylene-THF
Outputs: L-Ser + THF
Takes place in: mitochondrial matrix
Catalysed by: SHMT, glycine hydroxymethyltransferase activity (EC 2.1.2.1)
Where:
  5,10-methylene-THF = (6R)-5,10-methylenetetrahydrofolate(2-)
  L-Ser = L-serine zwitterion
  THF = (6S)-5,6,7,8-tetrahydrofolate(2-)
  SHMT = any of SHMT (Os05g0429000), SHMT (Os03g0738400)
Next: step 8, step 9

8. glycine+NAD+THF -> 5,10-ch2-THF+CO2+NH3+NADH
Inputs: Gly + NAD+ + THF
Outputs: 5,10-methylene-THF + CO2 + NADH + NH3
Takes place in: mitochondrial matrix
Catalysed by: GDC, glycine dehydrogenase (decarboxylating) activity (EC 1.4.4.2)
Where:
  GDC = complex of GDC-H, 2-oxoglutarate dehydrogenase (LOC_OS01G22520), GDC-P (Os06g0611900), GDC-T (Os04g0623800)
  GDC-H = any of GDC-H (Os06g0667600), GDC-H (Os02g0170100), GDC-H (Os02g0169700), GDC-H (GDCSH)
Next: step 7

9. transportation of serine from mitochondria to peroxisome
Inputs: L-Ser [mitochondrial matrix]
Outputs: L-Ser [peroxisomal matrix]
Next: step 10

10. serine+glyoxylate -> glycine+hydroxypyruvate
Inputs: L-Ser + glyoxylate
Outputs: hydroxypyruvate + Gly
Takes place in: peroxisomal matrix
Catalysed by: SGAT (Os08g0502700), L-serine:glyoxylate transaminase activity (EC 2.6.1.45)
Where:
  hydroxypyruvate = 3-hydroxypyruvic acid
Next: step 11, step 6

11. hydroxypyruvate+NADH -> glycerate+NAD+
Inputs: hydroxypyruvate + NADH
Outputs: glycerate + NAD+
Takes place in: peroxisomal matrix
Catalysed by: HPR (Os02g0101500), hydroxypyruvate reductase (NADH) activity (EC 1.1.1.29)
Where:
  glycerate = D-glyceric acid
Next: step 12

12. transportation of glycerate from peroxisome to chloroplast
Inputs: glycerate [peroxisomal matrix]
Outputs: glycerate [chloroplast]
Next: step 13

13. glycerate+ATP -> 3-phosphoglycerate+ADP
Inputs: glycerate + ATP
Outputs: ADP + 3PG
Takes place in: chloroplast
Catalysed by: Glycerate kinase (Os01g0682500), glycerate kinase activity (EC 2.7.1.31)

Genes (24): GDCSH, GLO1, GLO2, GLO3, GLO4, GLO5, LOC_OS01G22520, Os01g0682500, Os02g0101500, Os02g0152400, Os02g0169700, Os02g0170100, Os03g0738400, Os04g0623800, Os05g0429000, Os06g0611900, Os06g0667600, Os07g0108300, Os08g0502700, Os09g0261300, Os10g0356000, Os12g0207600, RBCS, RBCS1